Disease: astrocytoma
Species: Homo sapiens
Database: PhosphoSitePlus disease-associated sites

Proteins with decreased modification (1):
- AQP4 (aquaporin 4): S180-p decreased; PMID 19761816
